Eicosanoids and Tumor Necrosis Factor-alpha in the kidney
Eicosanoids and Tumor Necrosis Factor-alpha in the kidney. Nicholas R. Ferreri, et al. Prostaglandins Other Lipid Mediat. ;98(0):101-106. PMC3294193, Figure 3

The diagram shows that activation of CaR increases TNF production, via activation of the NFAT5 (Ton/EBP) transcription factor, which subsequently increases COX-2-derived PGE2synthesis. The regulation of NKCC2 by TNF is postulated to include a mechanism involving COX-2 as well as a COX-independent pathway that may be important under basal conditions.

Candidate Homo sapiens genes, from OCR of the figure and alias matching: NFAT5, TNF
